A drug

[Properties]
- Formula: C22H21FN4O. HCl
- Exact mass: 412.1466
- Mol weight: 412.89

[Efficacy]
- Antidepressant, Antipsychotic, Serotonin receptor antagonist

[Targets]
- HTR2A

[Pathways of the targets]
- Calcium signaling pathway (hsa04020)
- Serotonergic synapse (hsa04726)

The drug described above: Pruvanserin hydrochloride (USAN)
KEGG drug D06633

[Classification]
- Target-based classification of drugs > G Protein-coupled receptors > Rhodopsin family > Serotonin > HTR2A

[Comment]
- Insomnia, major depression, and schizophrenia
- Chemical structure group: DG01278

[Cross-references]
- CAS: 443144-27-2
- PubChem: 47208284
- LigandBox: D06633
